MNXR196371: UDP-N-acetyl-alpha-D-galactosamine:ditrans,octacis-undecaprenyl phosphate N-acetyl-D-galactosaminephosphotransferase

Reaction: UDP-N-acetyl-alpha-D-galactosamine (MNXM1100890) + di-trans,octa-cis-undecaprenyl phosphate (MNXM1372532) = UMP (MNXM1104823) + N-acetyl-alpha-D-galactosaminyl-di-trans,octa-cis-undecaprenyl diphosphate (MNXM1368155)
Mass and charge balanced.
EC numbers: 2.7.8.40 (UDP-N-acetylgalactosamine-undecaprenyl-phosphate N-acetylgalactosaminephosphotransferase)

The same reaction in each source database:
- MetaCyc RXN-14571: UDP-N-acetyl-alpha-D-galactosamine + di-trans,octa-cis-undecaprenyl phosphate => UMP + alpha-D-GalNAc-PP-Und
- Rhea 36787: di-trans,octa-cis-undecaprenyl phosphate + UDP-N-acetyl-alpha-D-galactosamine = N-acetyl-alpha-D-galactosaminyl-di-trans,octa-cis-undecaprenyl diphosphate + UMP
- ModelSEED rxn40259 (UDP-N-acetyl-alpha-D-galactosamine:ditrans,octacis-undecaprenyl phosphate N-acetyl-D-galactosaminephosphotransferase): UDP-N-acetyl-D-galactosamine + di-trans,poly-cis-Undecaprenyl phosphate = UMP + N-Acetyl-alpha-D-galactosaminyl-diphospho-ditrans,octacis-undecaprenol
- ModelSEED rxn44193: di-trans,poly-cis-Undecaprenyl phosphate + UDP-GalNAc = UMP + N-Acetyl-alpha-D-galactosaminyl-diphospho-ditrans,octacis-undecaprenol
